PPP1R3B‐mediated regulation of MΦ polarization and glycogen metabolic reprogramming in atherosclerosis
PMC12591178

Possible Homo sapiens genes, matched automatically to the figure's text: PPP1R3B, GSK3B, STAT3
